Nmur2 (MGI:MGI:2441765)
GO-CAM causal activity model. Organism: Mus musculus.

Annotated activities:
- Nmur2 acts causally upstream of or within grooming behavior [mutant phenotype: PMID 17030627]
- Nmur2 acts causally upstream of or within response to pain [mutant phenotype: PMID 17030627]
- Nmur2 acts causally upstream of or within neuropeptide signaling pathway [direct assay: PMID 15635449]
- Nmur2 acts causally upstream of or within reduction of food intake in response to dietary excess [mutant phenotype: PMID 17030627]
- Nmur2 has neuropeptide receptor activity [physical interaction: PMID 15635449]
Other statements:
- Nmur2 (located in membrane) [curator inference: PMID 15635449]